A compound

Properties:
  Formula: C50H83NO21
  Exact mass: 1033.5458
  Mol weight: 1034.19

Reactions:
  Tomatidine <=> this compound (R12850)

Pathways:
  Biosynthesis of various alkaloids (map00996)
  Biosynthesis of alkaloids derived from terpenoid and polyketide (map01066)

Classification:
  Lipids > ST  Sterol lipids > ST01 Sterols > ST0115 Solanidines and alkaloid derivatives
  Phytochemical compounds > Alkaloids > Alkaloids derived by amination reactions > Steroid alkaloids
  Glycosides > O-glycosides > Glycoalkaloid
  Secondary metabolites in pathway maps [br08011.html] > Biosynthetic pathways and modules of secondary metabolites

Name of this compound: Tomatine
KEGG compound C10827

Cross-references:
  CAS: 17406-45-0
  PubChem: 13010
  LIPIDMAPS: LMST01150015
  KNApSAcK: C00002268
  NIKKAJI: J9.099I
